A KEGG ortholog group

Reactions catalysed:
- ATP + D-Glucuronate <=> ADP + D-Glucuronate 1-phosphate (R01476)

Pathways:
- Pentose and glucuronate interconversions (map00040)
- Ascorbate and aldarate metabolism (map00053)
- Amino sugar and nucleotide sugar metabolism (map00520)
- Metabolic pathways (map01100)
- Microbial metabolism in diverse environments (map01120)
- Biosynthesis of nucleotide sugars (map01250)

Modules:
- UDP-GlcA biosynthesis, myo-inositol => GlcA => UDP-GlcA (M00994)

Functional classification:
- Enzymes > 2. Transferases > 2.7  Transferring phosphorus-containing groups > 2.7.1  Phosphotransferases with an alcohol group as acceptor > 2.7.1.43  this ortholog

This ortholog is glucuronokinase.
KEGG ortholog K16190
Symbol: GLCAK
EC: 2.7.1.43

Genes in model organisms:
- Arabidopsis thaliana (thale cress): GLCAK, AT5G14470
- Danio rerio (zebrafish): gkup
- Oryza sativa japonica (Japanese rice): 4350084

Cross-references:
- GO: 0047940

References:
- Pieslinger AM et al. Cloning of Glucuronokinase from Arabidopsis thaliana, the last missing enzyme of the myo-inositol oxygenase pathway to nucleotide sugars. J Biol Chem 285:2902-10 (2010) doi:10.1074/jbc.M109.069369
